A proposed model to explain the molecular mechanisms for phyA signaling under a light condition
Plant Phytochromes and their Phosphorylation. Quyen T. N. Hoang, et al. Int J Mol Sci. 2019 Jul;20(14):3450. PMC6678601, F3

A proposed model to explain the molecular mechanisms for phyA signaling under a light condition. PrA, the Pr form of phyA; PfrA, the Pfr form of phyA; 26S, the 26S proteasome complex; P, phosphate; PK, unknown protein kinase(s). As a protein kinase, PfrA is autophosphorylated (AutoP) and phosphorylates substrate proteins such as PIF3. So far, PIF3 is also known to be phosphorylated by PPKs and BIN2, and COP1 is phosphorylated by PID. However, the protein kinase(s) that can phosphorylate phytochromes are unknown (labeled as “PK?”). In addition, it is not known how FHY1 and FHL can be phosphorylated (i.e., another label with “PK?”). Moreover, it is possible that PIF3 and COP1 might be phosphorylated further by unknown protein kinase(s). As shown in this model, phosphorylation (shown as red arrows) takes significant portions in the phytochrome signaling in plants. In summary, the function of phytochromes is to inactivate the negative regulators for photomorphogenesis such as PIF3 and COP1-SPA1 complex, which eventually express and stabilize HY5 to initiate photomorphogenic development. At the same time, phosphorylated PfrP is rapidly degraded via the ubiquitin 26S proteasome pathway (shown as green arrows) for an efficient desensitization of the phyA signal, which is necessary for responses to subsequent changes in fluctuating light environments.

Automatic matches of the figure's words to Homo sapiens gene names (unchecked): COP1, BIN2
